EIF5AP3 (Homo sapiens): relations recorded in Comparative Toxicogenomics Database

EIF5AP3 is affected by aristolochic acid A [PMID 33212167].